Pathway figure: Eicosanoids in Skin Wound Healing
Paper: Eicosanoids in Skin Wound Healing. Ken Yasukawa, et al. Int J Mol Sci. 2020 Nov;21(22):8435. PMC7698125, F2
Possible Mus musculus genes, matched automatically to the figure's text: Lta, Lox, Mar1

Caption: Biosynthetic pathways of specialized pro-resolving mediators (SPMs).In addition to AA, LOX pathway (purple) and CYP pathway (red) can metabolize the omega-3 PUFAs eicosapentaenoic acid (EPA) and docosahexaenoic acid (DHA) into various SPMs, which act as endogenous immunoresolvents upon stimulation. Lipoxins (LxA4 and LxB4) are formed from AA, E-series of resolvins (RvE1, RvE2, and RvE3) are formed from EPA, and D-series of resolvins (RvD1, RvD2, RvD3, RvD4, RvD5, and RvD6), protectins (PD1 and PDX), and maresins (MaR1 and MaR2) are formed from DHA. HpEPE: hydroperoxyeicosapentaenoic acid; HpDHA: hydroperoxydocosahexaenoic acid.
